Equation: a [peptide](out) + ATP + H2O = a [peptide](in) + ADP + phosphate + H(+)
Left side:
- a [peptide] (outside): GENERIC:19083; reactive part an alpha-amino acid residue (CHEBI:33710)
- ATP [ATP(4−)]: CHEBI:30616; formula C10H12N5O13P3, charge -4; SMILES Nc1ncnc2c1ncn2[C@@H]1O[C@H](COP(=O)([O-])OP(=O)([O-])OP(=O)([O-])[O-])[C@@H](O)[C@H]1O
- H2O [water]: CHEBI:15377; formula H2O, charge 0; SMILES O
Right side:
- a [peptide] (inside): GENERIC:19083; reactive part an alpha-amino acid residue (CHEBI:33710)
- ADP [ADP(3−)]: CHEBI:456216; formula C10H12N5O10P2, charge -3; SMILES Nc1ncnc2c1ncn2[C@@H]1O[C@H](COP(=O)([O-])OP(=O)([O-])[O-])[C@@H](O)[C@H]1O
- phosphate [hydrogenphosphate]: CHEBI:43474; formula HO4P, charge -2; SMILES O=P([O-])([O-])O
- H(+) [hydron]: CHEBI:15378; formula H, charge 1; SMILES [H+]
Reaction SMILES (left to right): *NC(*)C(*)=O.NC1=NC=NC2=C1N=CN2[C@@H]1O[C@H](COP(=O)([O-])OP(=O)([O-])OP(=O)([O-])[O-])[C@@H](O)[C@H]1O.[H]O[H]>>*NC(*)C(*)=O.NC1=NC=NC2=C1N=CN2[C@@H]1O[C@H](COP(=O)([O-])OP(=O)([O-])[O-])[C@@H](O)[C@H]1O.O=P([O-])([O-])O.[H+]
Status: approved, transport across a membrane, chemically balanced.

Enzymes curated in Swiss-Prot (26 proteins, 17 organisms):
- Mycobacterium tuberculosis (strain ATCC 25618 / H37Rv): oppD (P9WQJ5; physiological direction left-to-right; experimental; PMID:38548954)
- Bacillus subtilis (strain 168): oppD (P24136; physiological direction left-to-right; curator inference; PMID:1901616); oppF (P24137; physiological direction left-to-right; curator inference; PMID:1901616)
- Escherichia coli (strain K12): yejF (P33916; physiological direction left-to-right; curator inference; PMID:17873039, PMID:21602342); oppD (P76027; physiological direction left-to-right; curator inference; PMID:9495761); oppF (P77737; physiological direction left-to-right; curator inference; PMID:9495761)
- Haemophilus influenzae (strain ATCC 51907 / DSM 11121 / KW20 / Rd): oppF (P45051; physiological direction left-to-right; by similarity); oppD (P45052; physiological direction left-to-right; by similarity)
- Lactococcus lactis subsp. cremoris (strain SK11): oppF (P0A2V5; physiological direction left-to-right; by similarity); oppD (P50980; physiological direction left-to-right; by similarity)
- Lactococcus lactis subsp. lactis (strain IL1403) (Streptococcus lactis): oppF (P0A2V4; physiological direction left-to-right; curator inference; PMID:8244921); oppD (Q07733; physiological direction left-to-right; curator inference; PMID:8244921)
- Mycobacterium bovis (strain ATCC BAA-935 / AF2122/97): oppD (P63396; physiological direction left-to-right; by similarity)
- Mycobacterium tuberculosis (strain CDC 1551 / Oshkosh): oppD (P9WQJ4; physiological direction left-to-right; by similarity)
- Mycoplasmoides genitalium (strain ATCC 33530 / DSM 19775 / NCTC 10195 / G37) (Mycoplasma genitalium): oppD (P47325; physiological direction left-to-right; by similarity); oppF (P47326; physiological direction left-to-right; by similarity)
- Mycoplasmoides pneumoniae (strain ATCC 29342 / M129 / Subtype 1) (Mycoplasma pneumoniae): oppF (P75551; physiological direction left-to-right; by similarity); oppD (P75552; physiological direction left-to-right; by similarity)
- Salmonella typhimurium (strain LT2 / SGSC1412 / ATCC 700720): oppD (P04285; physiological direction left-to-right; curator inference; PMID:3926486); oppF (P08007; physiological direction left-to-right; curator inference; PMID:2651120)
- Streptococcus mutans serotype c (strain ATCC 700610 / UA159): oppF (P72479; physiological direction left-to-right; by similarity)
- Streptococcus pyogenes serotype M1: oppF (P0A2V6; physiological direction left-to-right; by similarity)
- Streptococcus pyogenes serotype M18 (strain MGAS8232): oppF (Q8P2L5; physiological direction left-to-right; by similarity)
- Streptococcus pyogenes serotype M3 (strain ATCC BAA-595 / MGAS315): oppF (P0CZ32; physiological direction left-to-right; by similarity)
- Streptococcus pyogenes serotype M3 (strain SSI-1): oppF (P0CZ33; physiological direction left-to-right; by similarity)
- Streptococcus pyogenes serotype M6 (strain ATCC BAA-946 / MGAS10394): oppF (Q5XDU4; physiological direction left-to-right; by similarity)

Literature: PMID:18212011, PMID:15169767, PMID:9843435

Enzyme classification: EC 7.4.2.6, ABC-type oligopeptide transporter
Cross-references: MetaCyc 3.6.3.23-RXN
Rhea entry RHEA:78459.
